Organism: Homo sapiens
Location: Cytoplasm; Peripheral membrane protein; Membrane
General function: Involved in armadillo repeat domain binding
Specific function: Binds calmodulin in a calcium dependent manner. May function as scaffolding or signaling protein
Domains: WD40 (PF00400), Striatin (PF08232)

Associated metabolites
Calcium

References
PMID 14702039, PMID 15489334, PMID 18669648, PMID 19690332, PMID 15302935, PMID 18187866, PMID 19413330, PMID 16964243, PMID 12508121, PMID 7864889, PMID 10748158

Protein: Striatin-3 (gene STRN3, UniProt Q13033, HMDBP08016, locus 14q13-q21); also called Cell cycle autoantigen SG2NA, S/G2 antigen